MNXR136288: isoheptadecanoyl-lipoteichoic acid synthesis (n=24), linked, unsubstituted

Reaction: 24 CMP + Isoheptadecanoyllipoteichoic acid (n=24), linked, unsubstituted = Diglucosyl-1,2 diisoheptadecanoylglycerol + 24 CDP-glycerol
Not balanced or not checked.
Compounds:
- CMP (MNXM1103302; chebi:60377), C9H12N3O8P, charge -2, SMILES NC1=NC(=O)N([C@@H]2O[C@H](COP(=O)([O-])[O-])[C@@H](O)[C@H]2O)C=C1
- Isoheptadecanoyllipoteichoic acid (n=24), linked, unsubstituted (MNXM5792; seedM:cpd15749)
- Diglucosyl-1,2 diisoheptadecanoylglycerol (MNXM6242; seedM:cpd15731)
- CDP-glycerol (MNXM740148; chebi:58311), C12H19N3O13P2, charge -2, SMILES NC1=NC(=O)N([C@@H]2O[C@H](COP(=O)([O-])OP(=O)([O-])OC[C@H](O)CO)[C@@H](O)[C@H]2O)C=C1
EC numbers: 2.7.8.12 (teichoic acid poly(glycerol phosphate) polymerase)

The same reaction in each source database:
- ModelSEED rxn10292 (isoheptadecanoyl-lipoteichoic acid synthesis (n=24), linked, unsubstituted): 24 CDPglycerol + Diglucosyl-1,2 diisoheptadecanoylglycerol = 24 CMP + 24 H+ + Isoheptadecanoyllipoteichoic acid (n=24), linked, unsubstituted
